Organism: Mus musculus
Source: CORUM 5.0

Subunits:
1. Eri1
2. Hnrnpab
3. Hnrnpr
4. Lsm10
5. Lsm11
6. Slbp
7. Snrpb
8. Snrpd3
9. Syncrip

Complex: 3'-End Processing complex